Target: DEF8
Organism: Homo sapiens
Identifier: Q6ZN54
Protein name: Differentially expressed in FDCP 8 homolog

Regulation collected from pathway and interaction resources:
1. ESR1 (Estrogen receptor) regulates transcription of DEF8 [HTRIdb; PMID 18414489]

Intercellular roles and location: intracellular